EC 4.1.1.74: indolepyruvate decarboxylase (BRENDA)
Reaction: 3-(Indol-3-yl)pyruvate = 2-(indol-3-yl)acetaldehyde + CO2
Class: Lyases > Carbon-carbon lyases > Carboxy-lyases
Synonyms: Decarboxylase, indolepyruvate, Indole-3-pyruvate decarboxylase, Indolepyruvic acid decarboxylase, IpdC, Decarboxylase, indolepyruvate (Enterobacter agglomerans clone pMB2 gene ipdC reduced), GenBank L80006-derived protein GI 1507711, Indolepyruvate decarboxylase (Enterobacter herbocola strain 299R clone pMB2 gene ipdC reduced), Indolepyruvate decarboxylase, Ipyr, IPyr decarboxylase, indole-3-pyruvic acid decarboxylase, KivD
BRENDA pathways: (S)-reticuline biosynthesis; ethanol fermentation; phenylalanine metabolism; tryptophan metabolism; tyrosine metabolism
KEGG pathways: Aminobenzoate degradation; Biosynthesis of secondary metabolites; Isoquinoline alkaloid biosynthesis; Microbial metabolism in diverse environments; Phenylalanine metabolism; Tryptophan metabolism; Tyrosine metabolism
MetaCyc pathways: (S)-reticuline biosynthesis I; D-phenylglycine degradation; L-phenylalanine degradation II (anaerobic); L-phenylalanine degradation III; L-tryptophan degradation VIII (to tryptophol); L-tyrosine degradation III; acetaldehyde biosynthesis II; indole-3-acetate biosynthesis VI (bacteria); long chain fatty acid ester synthesis (engineered); mandelate degradation I; pyruvate fermentation to acetate VIII; pyruvate fermentation to acetoin III; pyruvate fermentation to ethanol II

Protein in Enterobacter cloacae: studied in [Koga 1992, Koga 1995, Schutz 2003a, Schutz 2003b, Schutz 2005, Romasi 2013]; ipdC (P23234) (UW5, previously misidentified as Pseudomonas putida and strain J3, J35, J51, and J55) [Ryu 2008]; ipdC (Q9FDC2) [Parsons 2015, Harris 2018]
Reaction and mechanism in Enterobacter cloacae: 3-(indol-3-yl)pyruvate = 2-(indol-3-yl)acetaldehyde + CO2 (mechanism) [Schutz 2003b]; 3-(indol-3-yl)pyruvate = 2-(indol-3-yl)acetaldehyde + CO2 (residues E468, D29, and H115 are involved in binding of all substrates and decarboxlation of the respective tetrahedral thiamine-diphosphate-substrate adducts. Residue E383 is central to substrate specificity) [Schutz 2005]
Natural substrates and products in Enterobacter cloacae: 3-(Indol-3-yl)pyruvate -> ? (key enzyme for indole-3-acetic acid biosynthesis) [Koga 1992, Koga 1995]; 3-(Indol-3-yl)pyruvate -> ? (rate-limiting step in the indole-3-pyruvic acid pathway) [Koga 1995]; 3-(indol-3-yl)pyruvate -> 2-(indol-3-yl)acetaldehyde + CO2 [Romasi 2013]
Substrates and products in Enterobacter cloacae: 3-(Indol-3-yl)pyruvate -> Indole-3-acetaldehyde + CO2 [Koga 1992, Koga 1995]; pyruvic acid -> acetaldehyde + CO2 (decarboxylation at 19% of the indole-3-acetic acid decarboxylation) [Koga 1992]; 3-(indol-3-yl)pyruvate -> 2-(indol-3-yl)acetaldehyde + CO2 [Schutz 2003b, Schutz 2005]; 4-bromo-benzoylformic acid -> 4-bromobenzaldehyde + CO2 [Schutz 2003b]; 4-chloro-benzoylformic acid -> 4-chlorobenzaldehyde + CO2 [Schutz 2003b]; 4-ethyl-benzoylformic acid -> 4-ethylbenzaldehyde + CO2 [Schutz 2003b]; 4-fluoro-benzoylformic acid -> 4-fluorobenzaldehyde + CO2 [Schutz 2003b]; 4-methoxy-benzoylformic acid -> 4-methoxybenzaldehyde + CO2 [Schutz 2003b]; 4-methyl-benzoylformic acid -> 4-methylbenzaldehyde + CO2 [Schutz 2003b]; 4-nitro-benzoylformic acid -> 4-nitrobenzaldehyde + CO2 [Schutz 2003b]; benzoylformic acid -> benzaldehyde + CO2 [Schutz 2003b, Schutz 2005]; pyruvate -> acetaldehyde + CO2 [Schutz 2003b, Schutz 2005]
Cofactors in Enterobacter cloacae: thiamine diphosphate (0.1 mM, 8fold increase in activity. 39fold increase in activity in presence of 0.1 mM thiamine diphosphate and 5 mM Mg2+) [Koga 1992]; thiamine diphosphate [Schutz 2003b]
Metals and ions in Enterobacter cloacae: Mg2+ (5 mM, 10fold increase in activity. 39fold increase in activity in presence of 0.1 mM thiamine diphosphate and 5 mM Mg2+. One of the roles of Mg2+ is to facilitate the binding of thiamin diphosphate to the enzyme by formation of a thiamine diphosphate complex) [Koga 1992]; Mg2+ (required) [Schutz 2003b]
Activators (+) in Enterobacter cloacae: L-phenylalanine (expression increases in response to) [Ryu 2008]; L-tryptophan (expression increases in response to) [Ryu 2008]; L-tyrosine (expression increases in response to) [Ryu 2008]
Inhibitors (-) in Enterobacter cloacae: 2-oxoglutaric acid [Koga 1992]; 3-phenylpyruvic acid (competitive against indole-3-acetic acid) [Koga 1992]; Pyruvic acid [Koga 1992]
KM in Enterobacter cloacae: 0.015 mM for 3-(Indol-3-yl)pyruvate [Koga 1992, Koga 1995]; 2.5 mM for Pyruvic acid [Koga 1992, Koga 1995]; 0.005 mM for 4-nitro-benzoylformic acid (pH 6.5, 30°C) [Schutz 2003b]; 0.019 mM for 4-bromo-benzoylformic acid (pH 6.5, 30°C) [Schutz 2003b]; 0.02 mM for Indole-3-pyruvate (pH 6.5, 30°C) [Schutz 2003b]; 0.048 mM for 4-chloro-benzoylformic acid (pH 6.5, 30°C) [Schutz 2003b]; 0.111 mM for 4-ethyl-benzoylformic acid (pH 6.5, 30°C) [Schutz 2003b]; 0.127 mM for 4-methyl-benzoylformic acid (pH 6.5, 30°C) [Schutz 2003b]; 0.62 mM for 4-fluoro-benzoylformic acid (pH 6.5, 30°C) [Schutz 2003b]; 1.05 mM for 4-methoxy-benzoylformic acid (pH 6.5, 30°C) [Schutz 2003b]; 1.65 mM for benzoylformic acid (pH 6.5, 30°C) [Schutz 2003b]; 3.38 mM for pyruvate (pH 6.5, 30°C) [Schutz 2003b]; 0.0045 mM for 3-(Indol-3-yl)pyruvate (mutant E52D, pH 6.5, 30°C) [Schutz 2005]; 0.018 mM for 3-(Indol-3-yl)pyruvate (mutant E468D, pH 6.5, 30°C) [Schutz 2005]; 0.02 mM for 3-(Indol-3-yl)pyruvate (wild-type, pH 6.5, 30°C) [Schutz 2005]; 0.024 mM for benzoylformic acid (mutant D29E, pH 6.5, 30°C) [Schutz 2005]; 0.024 mM for 3-(Indol-3-yl)pyruvate (mutant Q383T, pH 6.5, 30°C) [Schutz 2005]; 0.032 mM for 3-(Indol-3-yl)pyruvate (mutant H115K, pH 6.5, 30°C) [Schutz 2005]; 0.14 mM for benzoylformic acid (mutant E468D, pH 6.5, 30°C) [Schutz 2005]; 0.27 mM for benzoylformic acid (mutant H115K, pH 6.5, 30°C) [Schutz 2005]; 0.63 mM for pyruvate (mutant D29E, pH 6.5, 30°C) [Schutz 2005]; 0.73 mM for pyruvate (mutant Q383T, pH 6.5, 30°C) [Schutz 2005]; 0.77 mM for pyruvate (mutant E52D, pH 6.5, 30°C) [Schutz 2005]; 1.65 mM for benzoylformic acid (wild-type, pH 6.5, 30°C) [Schutz 2005]; 1.71 mM for benzoylformic acid (mutant Q383T, pH 6.5, 30°C) [Schutz 2005]; 2.72 mM for benzoylformic acid (mutant E52D, pH 6.5, 30°C) [Schutz 2005]; 3.16 mM for pyruvate (mutant E468D, pH 6.5, 30°C) [Schutz 2005]; 3.38 mM for pyruvate (wild-type, pH 6.5, 30°C) [Schutz 2005]; 3.48 mM for pyruvate (mutant H115K, pH 6.5, 30°C) [Schutz 2005]
kcat in Enterobacter cloacae: 0.01 s-1 for benzoylformic acid (mutant D29E, pH 6.5, 30°C) [Schutz 2005]; 0.016 s-1 for pyruvate (mutant H115K, pH 6.5, 30°C) [Schutz 2005]; 0.019 s-1 for pyruvate (mutant D29E, pH 6.5, 30°C) [Schutz 2005]; 0.04 s-1 for 3-(Indol-3-yl)pyruvate (mutant E468D, pH 6.5, 30°C) [Schutz 2005]; 0.06 s-1 for pyruvate (mutant E52D, pH 6.5, 30°C) [Schutz 2005]; 0.069 s-1 for pyruvate (mutant E468D, pH 6.5, 30°C) [Schutz 2005]; 0.07 s-1 for benzoylformic acid (mutant E468D, pH 6.5, 30°C) [Schutz 2005]; 0.1 s-1 for 3-(Indol-3-yl)pyruvate (mutant E52D, pH 6.5, 30°C) [Schutz 2005]; 0.29 s-1 for benzoylformic acid (mutant H115K, pH 6.5, 30°C) [Schutz 2005]; 0.31 s-1 for 3-(Indol-3-yl)pyruvate (mutant H115K, pH 6.5, 30°C) [Schutz 2005]; 0.87 s-1 for benzoylformic acid (mutant E52D, pH 6.5, 30°C) [Schutz 2005]; 0.88 s-1 for pyruvate (wild-type, pH 6.5, 30°C) [Schutz 2005]; 0.98 s-1 for 3-(Indol-3-yl)pyruvate (wild-type, pH 6.5, 30°C) [Schutz 2005]; 2.05 s-1 for 3-(Indol-3-yl)pyruvate (mutant Q383T, pH 6.5, 30°C) [Schutz 2005]; 2.06 s-1 for pyruvate (mutant Q383T, pH 6.5, 30°C) [Schutz 2005]; 2.25 s-1 for benzoylformic acid (mutant Q383T, pH 6.5, 30°C) [Schutz 2005]; 11.6 s-1 for benzoylformic acid (wild-type, pH 6.5, 30°C) [Schutz 2005]
Function in Enterobacter cloacae: physiological function (in a mutant lacking IpdC activity, the level of substrate indole-3-pyruvate is 2.3fold higher and the level of indole-3-lactic acid is 2.1fold higher. Phenylalanine metabolism is impacted by the loss of IpdC in the mutant strain as well as glucosinolate biosynthesis pathway) [Harris 2018]
Expression in Enterobacter cloacae: down-regulated (expression from the IpdC promoter and production of indole-3-acetic acid are downregulated by valine, leucine and isoleucine) [Parsons 2015]; up-regulated (expression is upregulated by the transcription factor TyrR in response to aromatic amino acids) [Parsons 2015]
Variants in Enterobacter cloacae: D29E (significant decrease in Km-values) [Schutz 2005]; E468D (slight decrease in Km-values) [Schutz 2005]; E52D (decrease in Km-value for 3-(indol-3-yl)pyruvate and pyruvate, increase in Km-value for benzoylformic acid) [Schutz 2005]; H115K (slight increase in Km-value for 3-(indol-3-yl)pyruvate and pyruvate, decrease in Km-value for benzoylformic acid) [Schutz 2005]; Q383T (decrease in Km-value for pyruvate) [Schutz 2005]; tyrR insertional mutant (activity of tyrR in Enterobacter cloacae UW5 is abolished by insertion of a tetracycline resistance cassette into the coding sequence, creating Enterobacter cloacae J35) [Ryu 2008]
Subunits in Enterobacter cloacae: tetramer (4 * 60000, SDS-PAGE) [Koga 1992, Koga 1995, Schutz 2003b]; tetramer dimer of dimers, crystallographic data [Schutz 2003a]; at pH-values between pH 5.6 and 6.0 the tetrameric form dominates, at pH values above 8.0, the monomeric form is present [Schutz 2003b]; x * 60000, SDS-PAGE [Romasi 2013]
Molecular weight in Enterobacter cloacae: 60000 Da (4 * 60000, SDS-PAGE) [Koga 1992, Koga 1995, Schutz 2003b]; 240000 Da (gel filtration) [Koga 1992]; 245000 Da (gel filtration) [Schutz 2003b]; 57500 Da (tyrR insertional mutant) [Ryu 2008]; 60000 Da (x * 60000, SDS-PAGE) [Romasi 2013]
pH optimum in Enterobacter cloacae: 6.4-6.6 [Koga 1992]
Thermal stability in Enterobacter cloacae: 30 °C (24 h, in presence of 1 mM thiamine diphosphate and 5 mM MgCl2, stable) [Koga 1992]; 50 °C (30 min, in presence of 1 mM thiamine diphosphate and 5 mM MgCl2, stable) [Koga 1992]
Stability in Enterobacter cloacae: less stable at a high potassium phosphate concentration [Koga 1992]; slightly stabilized in presence of 5 mM MgCl2 [Koga 1992]; stabilized by addition of 1 mM thiamine diphosphate [Koga 1992]; ammonium sulfate stabilizes [Schutz 2003b]; thiamine diphosphate stabilizes [Schutz 2003b]
Storage in Enterobacter cloacae: quite stable at 40°C without further additions [Schutz 2003b]
Organic solvents in Enterobacter cloacae: Ethanol (rather stable in ethanol) [Koga 1992]; Ethyl acetate (rather stable in ethyl acetate) [Koga 1992]
Cloning in Enterobacter cloacae: expressed in Escherichia coli DH5alpha cells [Romasi 2013]
Purification in Enterobacter cloacae: recombinant enzyme from Escherichia coli cells [Koga 1992]; recombinant enzyme from Escherichia coli [Schutz 2003b]
Names used in Enterobacter cloacae: Ipyr [Schutz 2005]; Indole-3-pyruvate decarboxylase [Ryu 2008]; indole-3-pyruvic acid decarboxylase [Romasi 2013]; IpdC [Romasi 2013, Parsons 2015]

Protein in Methylorubrum extorquens: MexAM1_META1p2494 (C5ARG4) [Fedorov 2010]
Substrates and products in Methylorubrum extorquens: 3-(indol-3-yl)pyruvate -> 2-(indol-3-yl)acetaldehyde + CO2 (3-(indol-3-yl)pyruvate is decarboxylated with the highest catalytic efficiency (kcat/Km)) [Fedorov 2010]; 4-hydroxyphenylpyruvate -> (4-hydroxyphenyl)acetaldehyde + CO2 [Fedorov 2010]; benzoylformate -> benzaldehyde + CO2 (the enzyme shows the highest kcat value for benzoylformate) [Fedorov 2010]; pyruvate -> acetaldehyde + CO2 [Fedorov 2010]
Cofactors in Methylorubrum extorquens: thiamine diphosphate (dependent on, IpdC is preincubated with 15mM thiamine diphosphate/Mg2+ in 10 mM Mes-NaOH at 25°C for 30 min to saturate the enzyme with cofactor) [Fedorov 2010]
Metals and ions in Methylorubrum extorquens: Mg2+ (required, IpdC is preincubated with 15mM thiamine diphosphate/Mg2+ in 10 mM Mes-NaOH at 25°C for 30 min to saturate the enzyme with cofactor) [Fedorov 2010]
Inhibitors (-) in Methylorubrum extorquens: 3-(Indol-3-yl)pyruvate (substrate inhibition) [Fedorov 2010]; 4-hydroxyphenylpyruvate (substrate inhibition) [Fedorov 2010]; benzoylformate (substrate inhibition) [Fedorov 2010]; no inhibition by pyruvate [Fedorov 2010]
Ki in Methylorubrum extorquens: 0.73 mM for 3-(Indol-3-yl)pyruvate (at pH 6.5, temperature not specified in the publication) [Fedorov 2010]; 3.4 mM for benzoylformate (at pH 6.5, temperature not specified in the publication) [Fedorov 2010]; 22.11 mM for 4-hydroxyphenylpyruvate (at pH 6.5, temperature not specified in the publication) [Fedorov 2010]
KM in Methylorubrum extorquens: 0.025 mM for 3-(Indol-3-yl)pyruvate (at pH 6.5, temperature not specified in the publication) [Fedorov 2010]; 5.86 mM for 4-hydroxyphenylpyruvate (at pH 6.5, temperature not specified in the publication) [Fedorov 2010]; 7.3 mM for benzoylformate (at pH 6.5, temperature not specified in the publication) [Fedorov 2010]; 43.3 mM for pyruvate (at pH 6.5, temperature not specified in the publication) [Fedorov 2010]
kcat in Methylorubrum extorquens: 0.64 s-1 for 3-(Indol-3-yl)pyruvate (at pH 6.5, temperature not specified in the publication) [Fedorov 2010]; 0.89 s-1 for pyruvate (at pH 6.5, temperature not specified in the publication) [Fedorov 2010]; 1.65 s-1 for 4-hydroxyphenylpyruvate (at pH 6.5, temperature not specified in the publication) [Fedorov 2010]; 31.4 s-1 for benzoylformate (at pH 6.5, temperature not specified in the publication) [Fedorov 2010]
kcat/KM in Methylorubrum extorquens: 0.021 mM-1 s-1 for pyruvate (at pH 6.5, temperature not specified in the publication) [Fedorov 2010]; 0.28 mM-1 s-1 for 4-hydroxyphenylpyruvate (at pH 6.5, temperature not specified in the publication) [Fedorov 2010]; 4.3 mM-1 s-1 for benzoylformate (at pH 6.5, temperature not specified in the publication) [Fedorov 2010]; 25.6 mM-1 s-1 for 3-(Indol-3-yl)pyruvate (at pH 6.5, temperature not specified in the publication) [Fedorov 2010]
Function in Methylorubrum extorquens: malfunction (an ipdC-knockout mutant grown in the presence of tryptophan has decreased indole-3-acetic acid level (46% of wild type strain)) [Fedorov 2010]; metabolism (IpdC id involved in indole-3-acetic acid biosynthesis) [Fedorov 2010]
Subunits in Methylorubrum extorquens: homotetramer (4 * 60000, SDS-PAGE) [Fedorov 2010]
Molecular weight in Methylorubrum extorquens: 60000 Da (4 * 60000, SDS-PAGE) [Fedorov 2010]; 245000 Da (holoenzyme, gel filtration) [Fedorov 2010]
Storage in Methylorubrum extorquens: -20°C, 20% (v/v) glycerol with addition of thiamine diphosphate/Mg2+, six months, the enzyme remains quite stable [Fedorov 2010]
Cloning in Methylorubrum extorquens: expressed in Escherichia coli BL21(DE3) cells [Fedorov 2010]
Purification in Methylorubrum extorquens: Ni-NTA column chromatography, gel filtration [Fedorov 2010]
Names used in Methylorubrum extorquens: Indole-3-pyruvate decarboxylase [Fedorov 2010]; IpdC [Fedorov 2010]; IPyr decarboxylase [Fedorov 2010]

Protein in Azospirillum brasilense: Sp7 [Zimmer 1998]; studied in [vande Broek 1999, Kochar 2011]; ipdC (P51852) (strain SM and strain SMIT568s10) [Malhotra 2008a]; ipdC (P51852) (strain SM and its variants, strain Sp7, and strain Sp245) [Malhotra 2008b]; D6CI73 [Venieraki 2011]
Natural substrates and products in Azospirillum brasilense: 3-(Indol-3-yl)pyruvate -> ? (upregulation of expression by indole-3-acetic acid and synthetic auxins) [vande Broek 1999]; 3-(Indol-3-yl)pyruvate -> ? (enzyme is involved in indole-3-acetic acid synthesis) [vande Broek 1999]; (indol-3-yl)pyruvate -> (indole-3-yl)acetaldehyde + CO2 [Malhotra 2008a]; 3-(indol-3-yl)pyruvate -> (indole-3-yl)acetaldehyde + CO2 [Malhotra 2008b]
Substrates and products in Azospirillum brasilense: 3-(Indol-3-yl)pyruvate -> Indole-3-acetaldehyde + CO2 [Zimmer 1998, vande Broek 1999]
Activators (+) in Azospirillum brasilense: tryptophan [Malhotra 2008a]; indole-3-acetic acid (expression of ipdC is upregulated by indole-3-acetic acid, other auxins, and nutrient stress) [Malhotra 2008b]; L-tryptophan (at low concentrations, Trp does not influence ipdC expression but 2fold induction is observed at 2.5 mM Trp) [Malhotra 2008b]
Inhibitors (-) in Azospirillum brasilense: SMIT568s10 (knock-out strain, SMIT568s10 which shows a significant (50%) decrease in the levels of (indole-3-yl)acetic acid, (indole-3-yl)acetaldehyde and tryptophol compared to the wild type strain SM) [Malhotra 2008a]
Specific activity in Azospirillum brasilense: 0.102 µmol/min/mg (strain SMIT568s10, product: (indole-3-yl)ethanol, substrate: -Trp) [Malhotra 2008a]; 0.217 µmol/min/mg (strain SMIT568s10, product: (indole-3-yl)acetaldehyde, substrate: -Trp) [Malhotra 2008a]; 0.268 µmol/min/mg (strain SM, product: (indole-3-yl)ethanol, substrate: -Trp) [Malhotra 2008a]; 0.615 µmol/min/mg (strain SM, product: (indole-3-yl)acetaldehyde , substrate: -Trp) [Malhotra 2008a]; 0.626 µmol/min/mg (strain SMIT568s10, product: (indole-3-yl)ethanol, substrate: +Trp) [Malhotra 2008a]; 1.006 µmol/min/mg (strain SMIT568s10, product: (indole-3-yl)acetaldehyde, substrate: +Trp) [Malhotra 2008a]; 1.252 µmol/min/mg (strain SM, product: (indole-3-yl)ethanol, substrate: +Trp) [Malhotra 2008a]; 2.3 µmol/min/mg (strain SM, product: (indole-3-yl)acetaldehyde , substrate: +Trp) [Malhotra 2008a]
Variants in Azospirillum brasilense: ipdC gene knock-out, strain SMIT568s10 which shows a significant (50%) decrease in the levels of indole-3-acetic acid, indole-3-acetaldehyde and tryptophol compared to the wild type strain SM. Reduction in the plant growth promoting response of strain SMIT568s10 is observed in terms of root length and lateral root proliferation as well as the total dry weight of the treated plants [Malhotra 2008a]
pH optimum in Azospirillum brasilense: 8.2 (external pH influences ipdC expression as maximum expression is observed at the alkaline pH of 8.2 (69% increase) while highly acidic pH decreases the expression level. At pH 4.2, expression is ca. 32% of that observed at pH 7.0) [Malhotra 2008b]
Temperature optimum in Azospirillum brasilense: 37 °C (temperatures on either side of the growth optimum (30°C) are found to alter ipdC expression significantly. At 25°C a 48% increase and at 37°C an 86% increase are noted) [Malhotra 2008b]
pH stability in Azospirillum brasilense: expression of ipdC is upregulated by an increase in pH [Malhotra 2008b]
Thermal stability in Azospirillum brasilense: expression of ipdC is upregulated by temperature [Malhotra 2008b]
Cloning in Azospirillum brasilense: heterologous overexpression of a functional iaaC gene from strain Sp245 in strain SM confirms its role in controlling IAA biosynthesis and lowering ipdC expression which may be effected by dissociating indole-3-acetic acid-transcriptional regulator interactions in the 5'region [Malhotra 2008b]; expressed in Pseudomonas fluorescens strain Psd [Kochar 2011]
Names used in Azospirillum brasilense: Indole-3-pyruvate decarboxylase [Malhotra 2008a, Malhotra 2008b, Kochar 2011]; IpdC [Malhotra 2008a, Malhotra 2008b, Venieraki 2011, Kochar 2011]

Protein in Sulfolobus sp.: studied in [Wakagi 2002]
Reaction and mechanism in Sulfolobus sp.: 3-(indol-3-yl)pyruvate = 2-(indol-3-yl)acetaldehyde + CO2 (mechanism) [Wakagi 2002]
Substrates and products in Sulfolobus sp.: 2-oxoglutarate -> ? [Wakagi 2002]; 2-oxoisovalerate -> ? [Wakagi 2002]; 3-(indol-3-yl)pyruvate -> 2-(indol-3-yl)acetaldehyde + CO2 [Wakagi 2002]; benzaldehyde -> ? [Wakagi 2002]; glyceraldehyde -> ? [Wakagi 2002]; indole-3-acetaldehyde -> ? [Wakagi 2002]; phenylacetaldehyde -> ? [Wakagi 2002]; phenylpyruvate -> phenylethanal + CO2 [Wakagi 2002]; pyruvate -> acetaldehyde + CO2 [Wakagi 2002]
Cofactors in Sulfolobus sp.: biotin (binds possibly to beta subunit) [Wakagi 2002]; FMN (1.9 mol per mol of enzyme) [Wakagi 2002]; no thiamine diphosphate [Wakagi 2002]
Metals and ions in Sulfolobus sp.: Fe2+ (8.7 mol per mol of enzyme) [Wakagi 2002]; Mo2+ (0.8 mol per mol of enzyme) [Wakagi 2002]
KM in Sulfolobus sp.: 0.009 mM for Indole-3-acetaldehyde (70°C, pH 8.0) [Wakagi 2002]; 0.042 mM for glyceraldehyde (70°C, pH 8.0) [Wakagi 2002]; 0.105 mM for phenylacetaldehyde (70°C, pH 8.0) [Wakagi 2002]; 0.395 mM for benzaldehyde (70°C, pH 8.0) [Wakagi 2002]; 0.788 mM for Indole-3-pyruvate (70°C, pH 8.0) [Wakagi 2002]; 1.66 mM for phenylpyruvate (70°C, pH 8.0) [Wakagi 2002]
Subunits in Sulfolobus sp.: hexamer (2 * 89000, alpha, + 2 * 30000, beta, + 2 * 19000, gamma, SDS-PAGE) [Wakagi 2002]
Molecular weight in Sulfolobus sp.: 19000 Da (2 * 89000, alpha, + 2 * 30000, beta, + 2 * 19000, gamma, SDS-PAGE) [Wakagi 2002]; 30000 Da (2 * 89000, alpha, + 2 * 30000, beta, + 2 * 19000, gamma, SDS-PAGE) [Wakagi 2002]; 89000 Da (2 * 89000, alpha, + 2 * 30000, beta, + 2 * 19000, gamma, SDS-PAGE) [Wakagi 2002]; 280000 Da (gel filtration) [Wakagi 2002]
pH optimum in Sulfolobus sp.: 8 (70% loss of activity at pH 7.0, 15% loss of activity at pH 9) [Wakagi 2002]
Thermal stability in Sulfolobus sp.: 70 °C (30 min, pH 7.0, almost stable) [Wakagi 2002]; 90 °C (30 min, 22% inactivation) [Wakagi 2002]; 100 °C (30 min, 97% inactivation) [Wakagi 2002]

Protein in Paenibacillus polymyxa E681: studied in [Phi 2008]
Substrates and products in Paenibacillus polymyxa E681: (indole-3-yl)pyruvate -> (indole-3-yl)acetaldehyde + CO2 [Phi 2008]
Molecular weight in Paenibacillus polymyxa E681: 63380 Da (SDS-PAGE, purified, corresponding closely to the expected molecular mass) [Phi 2008]
pH optimum in Paenibacillus polymyxa E681: 6.5 [Phi 2008]
Cloning in Paenibacillus polymyxa E681: cloned in Escherichia coli DH5alpha, recombinant protein expressed in Escherichia coli BL21 (DE3) as a glutathione S-transferase (GST)-fusion protein [Phi 2008]
Purification in Paenibacillus polymyxa E681: recombinant protein, purified to homogeneity using affinity chromatography [Phi 2008]
Names used in Paenibacillus polymyxa E681: Indole-3-pyruvate decarboxylase [Phi 2008]; IpdC [Phi 2008]

Protein in Sulfolobus sp. 7: studied in [Wakagi 2002]
Substrates and products in Sulfolobus sp. 7: 2-oxoglutarate -> ? [Wakagi 2002]; 2-oxoisovalerate -> ? [Wakagi 2002]; 3-(indol-3-yl)pyruvate -> 2-(indol-3-yl)acetaldehyde + CO2 [Wakagi 2002]; indole-3-acetaldehyde -> ? [Wakagi 2002]; pyruvate -> acetaldehyde + CO2 [Wakagi 2002]

Protein in Methylorubrum extorquens ATCC 14718 / DSM 1338 / JCM 2805 / NCIMB 9133 / AM1: MexAM1_META1p2494 (C5ARG4) [Fedorov 2010]
Substrates and products in Methylorubrum extorquens ATCC 14718 / DSM 1338 / JCM 2805 / NCIMB 9133 / AM1: 3-(indol-3-yl)pyruvate -> 2-(indol-3-yl)acetaldehyde + CO2 (3-(indol-3-yl)pyruvate is decarboxylated with the highest catalytic efficiency (kcat/Km)) [Fedorov 2010]; 4-hydroxyphenylpyruvate -> (4-hydroxyphenyl)acetaldehyde + CO2 [Fedorov 2010]; benzoylformate -> benzaldehyde + CO2 (the enzyme shows the highest kcat value for benzoylformate) [Fedorov 2010]; pyruvate -> acetaldehyde + CO2 [Fedorov 2010]

Protein in Pantoea agglomerans / Pantoea agglomerans 299R: 299R [Brandl 1996]
Natural substrates and products in Pantoea agglomerans / Pantoea agglomerans 299R: 3-(Indol-3-yl)pyruvate -> ? (a mutant defective in this enzyme is significantly reduced in indole-3-acetic acid production) [Brandl 1996]; 3-(Indol-3-yl)pyruvate -> ? (enzyme is involved in indole-3-acetic acid synthesis) [Brandl 1996]
Substrates and products in Pantoea agglomerans / Pantoea agglomerans 299R: 3-(Indol-3-yl)pyruvate -> Indole-3-acetaldehyde + CO2 [Brandl 1996]

Protein in Lactococcus lactis: studied in [Blombach 2011, Lin 2015]
Application in Lactococcus lactis: synthesis (engineering of a strain of Corynebacterium glutamicum, based on inactivation of the pyruvate dehydrogenase complex, pyruvate:quinone oxidoreductase, transaminase B, and additional overexpression of the ilvBNCD genes, encoding acetohydroxyacid synthase, acetohydroxyacid isomeroreductase, and dihydroxyacid dehydratase, for the production of isobutanol from glucose under oxygen deprivation conditions by inactivation of L-lactate and malate dehydrogenases, implementation of ketoacid decarboxylase from Lactococcus lactis, alcohol dehydrogenase 2 (ADH2) from Saccharomyces cerevisiae, and expression of the pntAB transhydrogenase genes from Escherichia coli. The resulting strain produces isobutanol with a substrate-specific yield (YP/S) of 0.60 mol per mol of glucose. Chromosomally encoded alcohol dehydrogenase AdhA rather than the plasmid-encoded ADH2 from S. cerevisiae is involved in isobutanol formation, and overexpression of the corresponding AdhA gene increases the YP/S to 0.77 mol of isobutanol per mol of glucose. Inactivation of the malic enzyme significantly reduces the YP/S, indicating that the metabolic cycle consisting of pyruvate and/or phosphoenolpyruvate carboxylase, malate dehydrogenase, and malic enzyme is responsible for the conversion of NADH + H+ to NADPH + H+. In fed-batch fermentations with an aerobic growth phase and an oxygen-depleted production phase, the most promising strain produces about 175 mM isobutanol, with a volumetric productivity of 4.4 mM per h, and shows an overall YP/S of about 0.48 mol per mol of glucose in the production phase) [Blombach 2011]; synthesis (engineering of Clostridium thermocellum to produce isobutanol. Both the native 2-oxoisovalerate-oxidoreductase KOR, EC 1.2.7.7, and the heterologous Lactococcus lactis 2-oxoisovalerate decarboxylase KIVD, EC 4.1.1.74, expressed are responsible for isobutanol production.The plasmid is integrated into the chromosome by single crossover. The resulting strain is stable without antibiotic selection pressure and produces 5.4g/l of isobutanol from cellulose in minimal medium at 50°C within 75 h, corresponding to 41% of theoretical yield) [Lin 2015]
Names used in Lactococcus lactis: KivD [Blombach 2011]

Protein in Azospirillum brasilense Sp7: Sp7 [Zimmer 1998]
Substrates and products in Azospirillum brasilense Sp7: 3-(Indol-3-yl)pyruvate -> Indole-3-acetaldehyde + CO2 [Zimmer 1998]

Protein in Azospirillum zeae: D6CI72 [Venieraki 2011]
Names used in Azospirillum zeae: IpdC [Venieraki 2011]

Protein in Enterobacter cloacae ATCC 13047: studied in [Romasi 2013]
Natural substrates and products in Enterobacter cloacae ATCC 13047: 3-(indol-3-yl)pyruvate -> 2-(indol-3-yl)acetaldehyde + CO2 [Romasi 2013]

Protein in Azospirillum brasilense SM / no activity in Pseudomonas fluorescens / no activity in Pseudomonas fluorescens Psd: studied in [Kochar 2011]

Protein in Enterobacter cloacae UW5: ipdC (Q9FDC2) [Parsons 2015, Harris 2018]

References:
[Zimmer 1998] Zimmer, W.; Wesche, M.; Timmermans, L. Identification and isolation of the indole-3-pyruvate decarboxylase gene from Azospirillum brasilense Sp7: sequencing and functional analysis of the gene locus (1998), Curr. Microbiol., 36, 327-331.
[Brandl 1996] Brandl, M.T.; Lindow, S.E. Cloning and characterization of a locus encoding an indolepyruvate decarboxylase involved in indole-3-acetic acid synthesis in Erwinia herbicola (1996), Appl. Environ. Microbiol., 62, 4121-4128.
[vande Broek 1999] vande Broek, A.; Lambrecht, M.; Eggermont, K.; Vanderleyden, J. Auxins upregulate expression of the indole-3-pyruvate decarboxylase gene in Azospirillum brasilense (1999), J. Bacteriol., 181, 1338-1342.
[Koga 1992] Koga, J.; Adachi, T.; Hidaka, H. Purification and characterization of indolepyruvate decarboxylase: A novel enzyme for indole-3-acetic acid biosynthesis in Enterobacter cloacae (1992), J. Biol. Chem., 267, 15823-15828.
[Koga 1995] Koga, J. Structure and function of indolepyruvate decarboxylase, a key enzyme in indole-3-acetic acid biosynthesis (1995), Biochim. Biophys. Acta, 1249, 1-13.
[Schutz 2003a] Schutz, A.; Sandalova, T.; Ricagno, S.; Hubner, G.; Konig, S.; Schneider, G. Crystal structure of thiamindiphosphate-dependent indolepyruvate decarboxylase from Enterobacter cloacae, an enzyme involved in the biosynthesis of the plant hormone indole-3-acetic acid (2003), Eur. J. Biochem., 270, 2312-2321.
[Schutz 2003b] Schutz, A.; Golbik, R.; Tittmann, K.; Svergun, D.I.; Koch, M.H.; Hubner, G.; Konig, S. Studies on structure-function relationships of indolepyruvate decarboxylase from Enterobacter cloacae, a key enzyme of the indole acetic acid pathway (2003), Eur. J. Biochem., 270, 2322-2331.
[Wakagi 2002] Wakagi, T.; Fukuda, E.; Ogawa, Y.; Kino, H.; Matsuzawa, H. A novel bifunctional molybdo-enzyme catalyzing both decarboxylation of indolepyruvate and oxidation of indoleacetaldehyde from a thermoacidophilic archaeon, Sulfolobus sp. strain 7 (2002), FEBS Lett., 510, 196-200.
[Schutz 2005] Schutz, A.; Golbik, R.; Konig, S.; Hubner, G.; Tittmann, K. Intermediates and transition states in thiamin diphosphate-dependent decarboxylases. A kinetic and NMR study on wild-type indolepyruvate decarboxylase and variants using indolepyruvate, benzoylformate, and pyruvate as substrates (2005), Biochemistry, 44, 6164-6179.
[Malhotra 2008a] Malhotra, M.; Srivastava, S. An ipdC gene knock-out of Azospirillum brasilense strain SM and its implications on indole-3-acetic acid biosynthesis and plant growth promotion (2008), Antonie van Leeuwenhoek, 93, 425-433.
[Malhotra 2008b] Malhotra, M.; Srivastava, S. Organization of the ipdC region regulates IAA levels in different Azospirillum brasilense strains: molecular and functional analysis of ipdC in strain SM (2008), Environ. Microbiol., 10, 1365-1373.
[Ryu 2008] Ryu, R.J.; Patten, C.L. Aromatic amino acid-dependent expression of indole-3-pyruvate decarboxylase is regulated by TyrR in Enterobacter cloacae UW5 (2008), J. Bacteriol., 190, 7200-7208.
[Phi 2008] Phi, Q.T.; Park, Y.M.; Ryu, C.M.; Park, S.H.; Ghim, S.Y. Functional identification and expression of indole-3-pyruvate decarboxylase from Paenibacillus polymyxa E681 (2008), J. Microbiol. Biotechnol., 18, 1235-1244.
[Fedorov 2010] Fedorov, D.N.; Doronina, N.V.; Trotsenko, Y.A. Cloning and characterization of indolepyruvate decarboxylase from Methylobacterium extorquens AM1 (2010), Biochemistry (Moscow), 75, 1435-1443.
[Venieraki 2011] Venieraki, A.; Dimou, M.; Pergalis, P.; Kefalogianni, I.; Chatzipavlidis, I.; Katinakis, P. The genetic diversity of culturable nitrogen-fixing bacteria in the rhizosphere of wheat (2011), Microb. Ecol., 61, 277-285.
[Kochar 2011] Kochar, M.; Upadhyay, A.; Srivastava, S. Indole-3-acetic acid biosynthesis in the biocontrol strain Pseudomonas fluorescens Psd and plant growth regulation by hormone overexpression (2011), Res. Microbiol., 162, 426-435.
[Romasi 2013] Romasi, E.F.; Lee, J. Development of indole-3-acetic acid-producing Escherichia coli by functional expression of IpdC, AspC, and Iad1 (2013), J. Microbiol. Biotechnol., 23, 1726-1736.
[Blombach 2011] Blombach, B.; Riester, T.; Wieschalka, S.; Ziert, C.; Youn, J.; Wendisch, V.; Eikmanns, B. Corynebacterium glutamicum tailored for efficient isobutanol production (2011), Appl. Environ. Microbiol., 77, 3300-3310.
[Lin 2015] Lin, P.; Mi, L.; Morioka, A.; Yoshino, K.; Konishi, S.; Xu, S.; Papanek, B.; Riley, L.; Guss, A.; Liao, J. Consolidated bioprocessing of cellulose to isobutanol using Clostridium thermocellum (2015), Metab. Eng., 31, 44-52.
[Parsons 2015] Parsons, C.; Harris, D.; Patten, C. Regulation of indole-3-acetic acid biosynthesis by branched-chain amino acids in Enterobacter cloacae UW5 (2015), FEMS Microbiol. Lett., 362, fnv153 .
[Harris 2018] Harris, D.; Berrue, F.; Kerr, R.; Patten, C. Metabolomic analysis of indolepyruvate decarboxylase pathway derivatives in the rhizobacterium Enterobacter cloacae (2018), Rhizosphere, 6, 98-111 .